Personalized Network Modeling of the Pan-Cancer Patient and Cell Line Interactome
Personalized Network Modeling of the Pan-Cancer Patient and Cell Line Interactome. Rupam Bhattacharyya, et al. JCO Clin Cancer Inform. 2020;4:CCI.19.00140. PMC7265783, F1

Overview of the TransPRECISE framework. The first step of TransPRECISE involves implementing the PRECISE pipeline on two sets of RPPA protein expression data –namely, cancer patients (7,714 samples across 31 different cancer types) and cancer cell lines (640 samples across 16 different cancer tissues). For each combination of 47 cancer types across cell lines and patients and the 12 pathways, the PRECISE procedure is executed in three consecutive steps: fitting cancer-specific protein networks using Bayesian graphical regression (step 1); deconvolving these cancer-specific networks to fit sample-specific pathways networks (step 2); and aggregating the sample-specific networks to obtain calibrated TransPRECISE scores and pathway activity status (step 3). The cancer-specific networks from step 1 are compared across patients and cell lines for each pathway for pan-cancer identification of differential and conserved pathway activities. The TransPRECISE scores from steps 2 and 3 are used to identify potential avatar cell lines and the lineages for patient tumors and to construct prediction models for drug sensitivity trained in in vivo drug sensitivity and used for in silico drug sensitivity prediction of patients′ drug response. The bottom panel provides the details and equations for the computational steps of the Bayesian graphical regression procedure and post-processing of the regression outputs to obtain the cancer-specific and sample-specific summaries. All probabilities are computed under the fitted Bayesian graphical regression model with the estimated parameters, with the superscripts 0, +, and −, respectively corresponding to the neutral, activated, or suppressed status of the pathway. The pijs are the posterior probabilities corresponding to protein i and sample j, and the kjs are the aggregated pathway scores for sample j.

Possible Mus musculus genes, matched automatically to the figure's text: Set, Acc, Ppy, ac
